Pathway figure: Malonate and propionate metabolism
Paper: Regulation and Evolution of Malonate and Propionate Catabolism in Proteobacteria. I. A. Suvorova, et al. J Bacteriol. 2012 Jun;194(12):3234-3240. PMC3370838, F1
Possible Homo sapiens genes, matched automatically to the figure's text: PLGLB1, CLEC4D, TFPI

Caption: Malonate and propionate metabolism. The methylcitrate pathway is marked with red lines, the citramalate cycle with blue lines.
